Pathway figure: ABP1 signaling pathway in root cells
Paper: Revisiting Apoplastic Auxin Signaling Mediated by AUXIN BINDING PROTEIN 1. Mingxiao Feng, et al. Mol Cells. 2015 Oct 31;38(10):829-835. PMC4625063, F2
Text mining of the figure suggests these Homo sapiens genes: PIN1, RAC3

Caption: ABP1 signaling pathway in root cells. In the root, SPK1, after perceiving the ABP1-mediated auxin signal from the apoplast, induces the ROP6-RIC1 signaling pathway, stabilizes the cortical F-actin networks instead of MT and further suppresses the endocytosis of PIN1, PIN2 and possibly other PINs. TMK may also contribute to PIN endocytosis, and ROP3, after receiving a signal from unknown upstream components, promotes PIN1 and PIN3 exocytosis. Dotted lines and question marks indicate potential signaling and signaling components, respectively.
